UDP-D-galactose + G13053 <=> UDP + G13054
KEGG reaction R09299

Equation:
UDP-D-galactose + G13053 <=> UDP + G13054

Pathways:
Other types of O-glycan biosynthesis (map00514)

Enzymes:
(EC 2.4.1.-)

Orthologs:
beta-1,4-galactosyltransferase 1 (B4GALT1, K07966): human B4GALT1
beta-1,4-galactosyltransferase 2 (B4GALT2, K07967): human B4GALT2
beta-1,4-galactosyltransferase 3 (B4GALT3, K07968): human B4GALT3

Cross-references:
RHEA: 70518 70554
